Organism: Burkholderia cenocepacia (strain HI2424)

Sub-pathway: L-tryptophan from chorismate
Step 2 of 5: Anthranilate phosphoribosyltransferase, gene trpD (Bcen2424_0532), UniProt A0K459, EC 2.4.2.18
  N-(5-phospho-beta-D-ribosyl)anthranilate + diphosphate = 5-phospho-alpha-D-ribose 1-diphosphate + anthranilate [RHEA:11768]
  Cofactors: Mg(2+)
  Evidence for the pathway: by sequence model
Step 4 of 5: Indole-3-glycerol phosphate synthase, gene trpC (Bcen2424_0531), UniProt A0K458, EC 4.1.1.48
  1-(2-carboxyphenylamino)-1-deoxy-D-ribulose 5-phosphate + H(+) = (1S,2R)-1-C-(indol-3-yl)glycerol 3-phosphate + CO2 + H2O [RHEA:23476]
  Evidence for the pathway: by sequence model
Step 5 of 5: Tryptophan synthase alpha chain, gene trpA (Bcen2424_3960), UniProt A0AZ71, EC 4.2.1.20
  (1S,2R)-1-C-(indol-3-yl)glycerol 3-phosphate + L-serine = D-glyceraldehyde 3-phosphate + L-tryptophan + H2O [RHEA:10532]
  Function: The alpha subunit is responsible for the aldol cleavage of indoleglycerol phosphate to indole and glyceraldehyde 3-phosphate.
  Evidence for the pathway: by sequence model

Pathway: L-tryptophan biosynthesis (amino-acid biosynthesis) in Burkholderia cenocepacia (strain HI2424).
